Pathway figure: Important signaling pathways involved in fibrosis
Paper: Targeting Fibrosis: From Molecular Mechanisms to Advanced Therapies. Xingpeng Di, et al. Adv Sci (Weinh). 2025 Jan;12(3). PMC11744640, F9
Possible Homo sapiens genes, matched automatically to the figure's text: TGFBR2, TGFBR1, IL11RA, ILK, PPARA, SMO, CTNNB1, CGAS, ATF6, ATF4, XBP1

Caption: Overview of important signaling pathways involved in fibrosis. Created with Biorender.com
